MNXR191453: 2-methylthio-cis-ribozeatin hydroxylase activity

Reaction: N6-[(2E)-4-hydroxy-3-methylbut-2-en-1-yl]-2-(methylsulfanyl)adenosine37 in tRNA + Acceptor + H2O = a reduced two electron carrier + O2 + 2-(methylsulfanyl)-N6-prenyladenosine37 in tRNA
Not balanced or not checked.
Compounds:
- N6-[(2E)-4-hydroxy-3-methylbut-2-en-1-yl]-2-(methylsulfanyl)adenosine37 in tRNA (MNXM1134970; metacycM:tRNA-ms2io6A37-trans), C16H21N5O11P2S*2, charge -2, SMILES [*]OP(=O)([O-])OC[C@H]1O[C@@H](N2C=NC3=C(NC/C=C(\C)CO)N=C(SC)N=C32)[C@H](O)[C@@H]1OP(=O)([O-])O[*]
- Acceptor (MNXM8975; keggC:C00028)
- H2O (WATER; mnx:WATER), H2O, charge 0, SMILES [H]O[H]
- a reduced two electron carrier (MNXM36; metacycM:Donor-H2), H4*, charge 0, SMILES [H][*]([H])([H])[H]
- O2 (MNXM735438; chebi:15379), O2, charge 0, SMILES O=O
- 2-(methylsulfanyl)-N6-prenyladenosine37 in tRNA (MNXM96316; metacycM:CPD-11592), C16H21N5O10P2S*2, charge -2, SMILES [*]OP(=O)([O-])OC[C@H]1O[C@@H](N2C=NC3=C(NCC=C(C)C)N=C(SC)N=C32)[C@H](O)[C@@H]1OP(=O)([O-])O[*]
EC numbers: 1.14.99.69 (tRNA 2-(methylsulfanyl)-N(6)-isopentenyladenosine(37) hydroxylase)

The same reaction in each source database:
- MetaCyc RXN-10751 (2-methylthio-cis-ribozeatin hydroxylase activity; tRNA-(2-methylthio-N-6-(cis-hydroxy)isopentenyladenosine)-hydroxylase activity; tRNA-(ms2io6A)-hydroxylase activity): 2-(methylsulfanyl)-N6-prenyladenosine37 in tRNA + dioxygen + a reduced two electron carrier => N6-[(2E)-4-hydroxy-3-methylbut-2-en-1-yl]-2-(methylsulfanyl)adenosine37 in tRNA + H2O + an oxidized electron carrier
